A compound

[Properties]
* Formula: C16H26NO4S
* Exact mass: 328.1583
* Mol weight: 328.4469

Name of this compound: Suplatast
KEGG compound C12869

[Cross-references]
* CAS: 94055-75-1
* PubChem: 583258
* ChEBI: 32172
* NIKKAJI: J430.189G
